MNXR199182: 5-dehydro-6-demethoxyfumagillol synthase

Reaction: 5-dehydro-6-demethoxyfumagillol + [Oxidized NADPH---hemoprotein reductase] + H2O = (3S)-3-[2-Methyl-3-(3-methylbut-2-en-1-yl)oxiran-2-yl]-4-methylidenecyclohexan-1-one + [Reduced NADPH---hemoprotein reductase] + O2
Not balanced or not checked.
Compounds:
- 5-dehydro-6-demethoxyfumagillol (MNXM1378287; chebi:193517), C15H22O3, charge 0, SMILES CC(C)=CC[C@H]1O[C@]1(C)[C@H]1CC(=O)CC[C@]12CO2
- [Oxidized NADPH---hemoprotein reductase] (MNXM729103; keggC:C03161)
- H2O (WATER; mnx:WATER), H2O, charge 0, SMILES [H]O[H]
- (3S)-3-[2-Methyl-3-(3-methylbut-2-en-1-yl)oxiran-2-yl]-4-methylidenecyclohexan-1-one (MNXM1556154; keggC:C22628), C15H22O2, charge 0, SMILES C=C1CCC(=O)C[C@H]1[C@]1(C)O[C@H]1CC=C(C)C
- [Reduced NADPH---hemoprotein reductase] (MNXM728239; keggC:C03024)
- O2 (MNXM735438; chebi:15379), O2, charge 0, SMILES O=O
EC numbers: 1.14.14.184 (5-dehydro-6-demethoxyfumagillol synthase)

The same reaction in each source database:
- KEGG R13120: (3S)-3-[2-Methyl-3-(3-methylbut-2-en-1-yl)oxiran-2-yl]-4-methylidenecyclohexan-1-one + [Reduced NADPH---hemoprotein reductase] + Oxygen <=> 5-Dehydro-6-demethoxyfumagillol + [Oxidized NADPH---hemoprotein reductase] + H2O
